Pathway figure: METTL3 regulates cell apoptosis
Paper: METTL3 plays multiple functions in biological processes. Shuiping Liu, et al. Am J Cancer Res. 2020;10(6):1631-1646. PMC7339281, Figure 3
Automatic matches of the figure's words to Homo sapiens gene names (unchecked): TFEB, METTL3, HNRNPD, SHH, FGF14, ZNF750

Caption: METTL3 regulates cell apoptosis. METTL3 inhibits cell apoptosis by regulating Bcl-2, SHH/GLI and ZNF750/FGF14 signaling pathways. METTL3 promotes cell apoptosis via TFEB-signaling pathway, SHH, Sonic Hedgehog.
